ModelSEED model template for core metabolism, version 6. Each reaction is followed by the functional roles that bring it into a model.

H+ + H2CO3 <=> H2O + CO2 (rxn00102; conditional)
  requires: Carbonic anhydrase (EC 4.2.1.1) OR (Carbonic anhydrase, alpha class (EC 4.2.1.1) AND Carbonic anhydrase, beta class (EC 4.2.1.1))
3 NADH + 5 H+ + Nitrite => 2 H2O + 3 NAD + NH3 (rxn00568; conditional)
  requires: Nitrite reductase probable electron transfer 4Fe-S subunit (EC 1.7.1.4) AND Nitrite reductase [NAD(P)H] small subunit (EC 1.7.1.4) AND Nitrite reductase probable [NAD(P)H] subunit (EC 1.7.1.4) AND Nitrite reductase [NAD(P)H] large subunit (EC 1.7.1.4)
3 NADPH + 5 H+ + Nitrite => 2 H2O + 3 NADP + NH3 (rxn00569; conditional)
  requires: Nitrite reductase probable electron transfer 4Fe-S subunit (EC 1.7.1.4) AND Nitrite reductase [NAD(P)H] small subunit (EC 1.7.1.4) AND Nitrite reductase probable [NAD(P)H] subunit (EC 1.7.1.4) AND Nitrite reductase [NAD(P)H] large subunit (EC 1.7.1.4)
NADH [cytosol] + H+ [cytosol] + 2 NO [extracellular] => H2O [cytosol] + NAD [cytosol] + Nitrous oxide [extracellular] (rxn01806; conditional)
  requires: Nitric-oxide reductase (EC 1.7.99.7), quinol-dependent OR Anaerobic nitric oxide reductase flavorubredoxin OR (Nitric-oxide reductase subunit C (EC 1.7.99.7) AND Nitric-oxide reductase subunit B (EC 1.7.99.7))

These steps belong to the pathway Nitrogen metabolism.